# Fluoren-9-ol + NAD+ <=> Fluoren-9-one + NADH + H+
KEGG reaction R05349

## Equation
Fluoren-9-ol + NAD+ <=> Fluoren-9-one + NADH + H+

## Compounds
- NAD+ (C00003, C21H28N7O14P2)
- NADH (C00004, C21H29N7O14P2)
- H+ (C00080, H)
- Fluoren-9-ol (C06711, C13H10O)
- Fluoren-9-one (C06712, C13H8O)

## Substrate-product pairs
- NAD+ / NADH (RC00001)
- Fluoren-9-ol / Fluoren-9-one (RC00273)

## Pathways
- Polycyclic aromatic hydrocarbon degradation (map00624)
- Metabolic pathways (map01100)
- Microbial metabolism in diverse environments (map01120)

## Enzymes
- fluoren-9-ol dehydrogenase (EC 1.1.1.256)

## Orthologs
- 1,1a-dihydroxy-1-hydro-9-fluorenone dehydrogenase (flnB, K14601)

## Comment
- NADPH (see R05350)

## Cross-references
- RHEA: 12219
